ST13P4 (suppression of tumorigenicity 13 (colon carcinoma) (Hsp70 interacting protein) pseudogene 4)
Signalling relations curated in SPIKE. Organism: Homo sapiens.

Interacts with: MAP3K3 (Y2H) [PMID 14743216, 17145710]